# cysL regulon

Organism: Bacillus subtilis subsp. subtilis str. 168
Source: Abasy Atlas

Activated targets (2):
- cysI (BSU33430), assimilatory sulfite reductase (hemoprotein beta-subunit): weak evidence
- cysJ (BSU33440), sulfite reductase [NADPH] flavoprotein alpha-component: weak evidence

Repressed targets (1):
- cysL (BSU37650), HTH-type transcriptional regulator CysL: weak evidence

Regulator gene: BSU37650, regulator of sulfur assimilation CysL, activates cysJI expression
